# Fnr regulon

Organism: Klebsiella pneumoniae subsp. pneumoniae MGH 78578
Source: RegPrecise 3
Regulator type: Transcription factor
Regulation mode: activator (repressor)
Size: 145 genes in 56 operons
Method: comparative genomics reconstruction; positions are relative to the first gene's start codon

Regulated operons:
- cydA-cydB. Sites: TTGATTTATATCAA at -345 (score 5.5); TTGTCTCAAGTCAA at -293 (score 4.1). Genes: cydA (KPN_00736): Cytochrome d ubiquinol oxidase subunit I (EC 1.10.3.-); cydB (KPN_00737): Cytochrome d ubiquinol oxidase subunit II (EC 1.10.3.-).
- glnK-amtB. Site:  at -59 (score 4). Genes: glnK (KPN_00413): Nitrogen assimilation regulatory protein; amtB (KPN_00414): Ammonium transporter.
- narX-narL. Site: TTGATATAAATCAA at -251 (score 5.5). Genes: narX (KPN_02216): Nitrate/nitrite sensor protein NarX (EC 2.7.3.-); narL (KPN_02217): Nitrate/nitrite response regulator protein NarL, LuxR family.
- sdhC-sdhD-sdhA-sdhB. Site: ATGTGAAAAAACAA at -104 (score 3.6). Genes: sdhC (KPN_00728): Succinate dehydrogenase cytochrome b-556 subunit; sdhD (KPN_00729): Succinate dehydrogenase hydrophobic membrane anchor protein; sdhA (KPN_00730): Succinate dehydrogenase flavoprotein subunit (EC 1.3.99.1); sdhB (KPN_00731): Succinate dehydrogenase iron-sulfur protein (EC 1.3.99.1).
- yhcC. Site: TTGATCCAGGTCAT at -75 (score 4). Genes: yhcC (KPN_03623): COG1242: Predicted Fe-S oxidoreductase.
- dcuC. Site: TTGATTTGCATCAG at -104 (score 4.5). Genes: dcuC (KPN_00654): C4-dicarboxylate transporter DcuC (TC 2.A.61.1.1).
- atpI-atpB-atpE-atpF-atpH-atpA-atpG-atpD-atpC. Site: TTGTTTGAAATCAC at -122 (score 4.2). Genes: atpI (KPN_04144): ATP synthase protein I; atpB (KPN_04143): ATP synthase A chain (EC 3.6.3.14); atpE (KPN_04142): ATP synthase C chain (EC 3.6.3.14); atpF (KPN_04141): ATP synthase B chain (EC 3.6.3.14); atpH (KPN_04140): ATP synthase delta chain (EC 3.6.3.14); atpA (KPN_04139): ATP synthase alpha chain (EC 3.6.3.14); atpG (KPN_04138): ATP synthase gamma chain (EC 3.6.3.14); atpD (KPN_04137): ATP synthase beta chain (EC 3.6.3.14); atpC (KPN_04136): ATP synthase epsilon chain (EC 3.6.3.14).
- nqrA-nqrB-nqrC-nqrD-nqrE-nqrF. Site: ATGATTAAAATCAC at 0 (score 4.2). Genes: nqrA (KPN_00239): Na-translocating NADH-quinone reductase, subunit A (EC 1.6.5.-); nqrB (KPN_00240): Na-translocating NADH-quinone reductase, subunit B (EC 1.6.5.-); nqrC (KPN_00241): Na-translocating NADH-quinone reductase, subunit C (EC 1.6.5.-); nqrD (KPN_00242): Na-translocating NADH-quinone reductase, subunit D (EC 1.6.5.-); nqrE (KPN_00243): Na-translocating NADH-quinone reductase, subunit E (EC 1.6.5.-); nqrF (KPN_00244): Na-translocating NADH-quinone reductase, subunit F (EC 1.6.5.-).
- nirB-nirD-cysG. Site: TTGATTTGCATCAA at -72 (score 5). Genes: nirB (KPN_03752): Nitrite reductase, large subunit (EC 1.7.1.4); nirD (KPN_03753): Nitrite reductase, small subunit (EC 1.7.1.4); cysG (KPN_03754): Siroheme synthase / Precorrin-2 oxidase (EC 1.3.1.76) / Sirohydrochlorin ferrochelatase (EC 4.99.1.4) / Uroporphyrinogen-III methyltransferase (EC 2.1.1.107).
- nuoA-nuoB-nuoD-nuoE-nuoF-nuoG-nuoH-nuoI-nuoJ-nuoK-nuoL-nuoM-nuoN. Site: TTGATTTACGACGG at -392 (score 3.6). Genes: nuoA (KPN_02678): NADH ubiquinone oxidoreductase chain A (EC 1.6.5.3); nuoB (KPN_02677): NADH-ubiquinone oxidoreductase chain B (EC 1.6.5.3); nuoD (KPN_02676): NADH-ubiquinone oxidoreductase chains C and D (EC 1.6.5.3); nuoE (KPN_02675): NADH-ubiquinone oxidoreductase chain E (EC 1.6.5.3); nuoF (KPN_02674): NADH-ubiquinone oxidoreductase chain F (EC 1.6.5.3); nuoG (KPN_02673): NADH-ubiquinone oxidoreductase chain G (EC 1.6.5.3); nuoH (KPN_02672): NADH-ubiquinone oxidoreductase chain H (EC 1.6.5.3); nuoI (KPN_02671): NADH-ubiquinone oxidoreductase chain I (EC 1.6.5.3); nuoJ (KPN_02670): NADH-ubiquinone oxidoreductase chain J (EC 1.6.5.3); nuoK (KPN_02669): NADH-ubiquinone oxidoreductase chain K (EC 1.6.5.3); nuoL (KPN_02668): NADH-ubiquinone oxidoreductase chain L (EC 1.6.5.3); nuoM (KPN_02667): NADH-ubiquinone oxidoreductase chain M (EC 1.6.5.3); nuoN (KPN_02666): NADH-ubiquinone oxidoreductase chain N (EC 1.6.5.3).
- hemA-prfA-prmC. Site: TTGTCTGAAATCAA at -143 (score 4.4). Genes: hemA (KPN_02235): Glutamyl-tRNA reductase (EC 1.2.1.70); prfA (KPN_02234): Peptide chain release factor 1; prmC (KPN_02233): Protein-N(5)-glutamine methyltransferase PrmC, methylates polypeptide chain release factors RF1 and RF2.
- yfgF. Site: TTGATTTATATCAA at -144 (score 5.5). Genes: yfgF (KPN_02828): Predicted cytochrome C-type biogenesis protein.
- citC-citD-citE-citF-citG. Site: TTAATTAACAACAT at -125 (score 3.6). Genes: citC (KPN_00034): [Citrate [pro-3S]-lyase] ligase (EC 6.2.1.22); citD (KPN_00035): Citrate lyase gamma chain, acyl carrier protein (EC 4.1.3.6); citE (KPN_00036): Citrate lyase beta chain (EC 4.1.3.6); citF (KPN_00037): Citrate lyase alpha chain (EC 4.1.3.6); citG (KPN_00038): 2-(5-triphosphoribosyl)-3-dephosphocoenzyme-A synthase (EC 2.7.8.25).
- ndh. Site: TTGATGCACATCAA at -148 (score 4.8). Genes: ndh (KPN_01106): NADH dehydrogenase (EC 1.6.99.3).
- moaA-moaB-moaC-moaD-moaE. Site: CTGACCGACATCAA at -257 (score 4). Genes: moaA (KPN_00810): Molybdenum cofactor biosynthesis protein MoaA; moaB (KPN_00811): Molybdenum cofactor biosynthesis protein MoaB; moaC (KPN_00812): Molybdenum cofactor biosynthesis protein MoaC; moaD (KPN_00813): Molybdenum cofactor biosynthesis protein MoaD; moaE (KPN_00814): Molybdenum cofactor biosynthesis protein MoaE.
- ECA0068-nikA-nikB-nikC-nikD-nikE-nikR. Site: TTGATTATGCACAA at -6 (score 4). Genes: ECA0068 (KPN_03849): Transcriptional regulator, LysR family; nikA (KPN_03850): Nickel ABC transporter, periplasmic nickel-binding protein NikA (TC 3.A.1.5.3); nikB (KPN_03851): Nickel transport system permease protein NikB (TC 3.A.1.5.3); nikC (KPN_03852): Nickel transport system permease protein NikC (TC 3.A.1.5.3); nikD (KPN_03853): Nickel transport ATP-binding protein NikD (TC 3.A.1.5.3); nikE (KPN_03854): Nickel transport ATP-binding protein NikE (TC 3.A.1.5.3); nikR (KPN_03855): Nickel responsive regulator NikR.
- pfkA. Site: CTGACCTGAATCAA at -123 (score 4). Genes: pfkA (KPN_04223): 6-phosphofructokinase (EC 2.7.1.11).
- puuA. Site: TTAACATTTGACAA at -103 (score 3.3). Genes: puuA (KPN_01021): Gamma-glutamyl-putrescine synthetase (EC 6.3.1.11).
- glpA-glpB-glpC. Site: ATGCTCGAAATCAA at -71 (score 4.1). Genes: glpA (KPN_02647): Anaerobic glycerol-3-phosphate dehydrogenase subunit A (EC 1.1.5.3); glpB (KPN_02648): Anaerobic glycerol-3-phosphate dehydrogenase subunit B (EC 1.1.5.3); glpC (KPN_02649): Anaerobic glycerol-3-phosphate dehydrogenase subunit C (EC 1.1.5.3).
- aceB-aceA-aceK. Site: TTCATTGTTATCAA at -154 (score 4.1). Genes: aceB (KPN_04395): Malate synthase (EC 2.3.3.9); aceA (KPN_04396): Isocitrate lyase (EC 4.1.3.1); aceK (KPN_04397): Isocitrate dehydrogenase phosphatase (EC 2.7.11.5)/kinase (EC 3.1.3.-).
- focA-pflB. Site: ATGATCTATATCAA at -117 (score 4.9). Genes: focA (KPN_00932): Formate efflux transporter (TC 2.A.44 family); pflB (KPN_00931): Pyruvate formate-lyase (EC 2.3.1.54).
- narG-narH-narJ-narI. Site: TTGATCGCTATCAA at -106 (score 4.6). Genes: narG (KPN_02214): Respiratory nitrate reductase alpha chain (EC 1.7.99.4); narH (KPN_02213): Respiratory nitrate reductase beta chain (EC 1.7.99.4); narJ (KPN_02212): Respiratory nitrate reductase delta chain (EC 1.7.99.4); narI (KPN_02211): Respiratory nitrate reductase gamma chain (EC 1.7.99.4).
- hcp-hcr. Site: TTGCGCTAAATCAA at -76 (score 4.4). Genes: hcp (KPN_00907): Hydroxylamine reductase (EC 1.7.-.-); hcr (KPN_00906): NADH oxidoreductase hcr (EC 1.-.-.-).
- glpT-glpQ. Site: TTGATTTCGAGCAT at -214 (score 3.8). Genes: glpT (KPN_02646): Glycerol-3-phosphate transporter; glpQ (KPN_02645): Glycerophosphoryl diester phosphodiesterase, periplasmic (EC 3.1.4.46).
- ybdN. Site: ACGATCTACATTAA at -221 (score 3.5). Genes: ybdN (KPN_00647): Predicted sulfotransferase.
- adhE. Site: TTGATCTAAATCAC at -233 (score 4.7). Genes: adhE (KPN_02199): Alcohol dehydrogenase (EC 1.1.1.1); Acetaldehyde dehydrogenase (EC 1.2.1.10).
- ybhK. Site: TTGATGTCGGTCAG at -91 (score 4). Genes: ybhK (KPN_00809): Predicted transferase, NAD(P)-binding.
- malP-malQ. Site: TTGTTTTTATTAAA at -370 (score 3.6). Genes: malP (KPN_03787): Maltodextrin phosphorylase (EC 2.4.1.1); malQ (KPN_03786): 4-alpha-glucanotransferase (amylomaltase) (EC 2.4.1.25).
- ybiY-ybiW. Site: TTGATTTGCGTCAA at -69 (score 4.7). Genes: ybiY (KPN_00858): Pyruvate formate-lyase activating enzyme (EC 1.97.1.4); ybiW (KPN_00857): Pyruvate formate-lyase (EC 2.3.1.54).
- ydeJ. Site: TTTATCCAGAGCAA at -26 (score 3.5). Genes: ydeJ (KPN_03032): Competence/damage-inducible protein CinA.
- gltB-gltD. Site: ATGTTGTACGACAA at -114 (score 3.9). Genes: gltB (KPN_03624): Glutamate synthase [NADPH] large chain (EC 1.4.1.13); gltD (KPN_03625): Glutamate synthase [NADPH] small chain (EC 1.4.1.13).
- uxaC-uxaA. Site: TTGATCTAACTCAC at -125 (score 4.2). Genes: uxaC (KPN_03520): Uronate isomerase (EC 5.3.1.12); uxaA (KPN_03519): Altronate hydrolase (EC 4.2.1.7).
- norV-norW. Site: TTGATATAAGCCAG at -53 (score 3.7). Genes: norV (KPN_03045): Anaerobic nitric oxide reductase flavorubredoxin; norW (KPN_03046): Nitric oxide reductase FlRd-NAD(+) reductase (EC 1.18.1.-).
- nrdD. Sites: TTGTTCTGGGTCAA at -248 (score 4.2); TTGATGCAAATCAC at -217 (score 4.2). Genes: nrdD (KPN_04646): Ribonucleotide reductase of class III (anaerobic), large subunit (EC 1.17.4.2).
- dcuB. Site: TCTACTCATATCAA at -210 (score 3.4). Genes: dcuB (KPN_04367): C4-dicarboxylate transporter DcuB.
- katG. Site: TTGTCATATCTCAA at -248 (score 4.1). Genes: katG (KPN_01819): Catalase (EC 1.11.1.6) / Peroxidase (EC 1.11.1.7).
- gltA. Site: TTGCCGGACAACAA at 28 (score 3.6). Genes: gltA (KPN_00489): Citrate synthase (EC 2.3.3.1).
- pdhR-aceE-aceF-lpdA. Site: CTGATTTCAATCAA at -114 (score 4.7). Genes: pdhR (KPN_00117): Pyruvate dehydrogenase complex transcriptional regulator PdhR, GntR family; aceE (KPN_00118): Pyruvate dehydrogenase E1 component (EC 1.2.4.1); aceF (KPN_00119): Dihydrolipoamide acetyltransferase component of pyruvate dehydrogenase complex (EC 2.3.1.12); lpdA (KPN_00120): Dihydrolipoamide dehydrogenase of pyruvate dehydrogenase complex (EC 1.8.1.4).
- feoA-feoB-feoC. Site: TTGCGGCATATCAA at -198 (score 3.8). Genes: feoA (KPN_03778): Ferrous iron transport protein A; feoB (KPN_03779): Ferrous iron transport protein B; feoC (KPN_03780): Ferrous iron-sensisng transcriptional regulator FeoC, FeoC family.
- dcuA. Site: TTGTTAAAAAACAA at -25 (score 4.5). Genes: dcuA (KPN_04528): Anaerobic C4-dicarboxylate transporter.
- ung. Sites: TTGATATAAATCAA at -206 (score 5.5); TTGTTTTACATCAA at -153 (score 5.1). Genes: ung (KPN_02903): Uracil-DNA glycosylase (EC 3.2.2.27).
- pepT. Site: TTGTTGATGGTCAG at -347 (score 3.5). Genes: pepT (KPN_01133): Tripeptide aminopeptidase (EC 3.4.11.4).
- KPN_02084-KPN_02083-KPN_02082-ccmA-ccmB-ccmC-ccmD-ccmE-ccmF-ccmG-ccmH-ccmH. Site: GTGATACAAGTCAC at -326 (score 3.4). Genes: KPN_02084: hypothetical protein; KPN_02083: Monooxygenase, FAD-binding; Glucose-methanol-choline oxidoreductase; KPN_02082: gluconate dehydrogenase cytochrome c subunit, putative; ccmA (KPN_02081): ABC transporter involved in cytochrome c biogenesis, ATPase component CcmA; ccmB (KPN_02080): ABC transporter involved in cytochrome c biogenesis, CcmB subunit; ccmC (KPN_02079): Cytochrome c-type biogenesis protein CcmC, putative heme lyase for CcmE; ccmD (KPN_02078): Cytochrome c-type biogenesis protein CcmD, interacts with CcmCE; ccmE (KPN_02077): Cytochrome c-type biogenesis protein CcmE, heme chaperone; ccmF (KPN_02076): Cytochrome c heme lyase subunit CcmF; ccmG (KPN_02075): Cytochrome c-type biogenesis protein CcmG/DsbE, thiol:disulfide oxidoreductase; ccmH (KPN_02074): Cytochrome c heme lyase subunit CcmL / Cytochrome c heme lyase subunit CcmH; ccmH (KPN_02073): Cytochrome c heme lyase subunit CcmL / Cytochrome c heme lyase subunit CcmH.
- cyoA-cyoB-cyoC-cyoD-cyoE. Site: TTGAGGTCGTTCAA at -49 (score 3.7). Genes: cyoA (KPN_00394): Cytochrome O ubiquinol oxidase subunit II (EC 1.10.3.-); cyoB (KPN_00393): Cytochrome O ubiquinol oxidase subunit I (EC 1.10.3.-); cyoC (KPN_00392): Cytochrome O ubiquinol oxidase subunit III (EC 1.10.3.-); cyoD (KPN_00391): Cytochrome O ubiquinol oxidase subunit IV (EC 1.10.3.-); cyoE (KPN_00390): Heme O synthase, protoheme IX farnesyltransferase (EC 2.5.1.-) COX10-CtaB.
- ssuE-ssuA-ssuD-ssuC-ssuB. Site: TTGACCTGCGACAA at -182 (score 3.8). Genes: ssuE (KPN_00973): FMN reductase (EC 1.5.1.29); ssuA (KPN_00972): Sulfonate ABC transporter, periplasmic sulfonate-binding protein ssuA / Alkanesulfonates-binding protein; ssuD (KPN_00971): Alkanesulfonate monooxygenase (EC 1.14.14.5); ssuC (KPN_00970): Alkanesulfonates transport system permease protein; ssuB (KPN_00969): Alkanesulfonates ABC transporter ATP-binding protein / Sulfonate ABC transporter, ATP-binding subunit SsuB.
- upp-uraA2. Site: TTGATATACGTCAA at -96 (score 5). Genes: upp (KPN_02821): Uracil phosphoribosyltransferase (EC 2.4.2.9); uraA2 (KPN_02820): Uracil permease.
- aspA. Site: ATGTTAAACAACAT at 0 (score 3.5). Genes: aspA (KPN_04529): Aspartate ammonia-lyase (EC 4.3.1.1).
- dcuA. Site: TTGTTAAAAAACAA at -25 (score 4.5). Genes: dcuA (KPN_04528): C4-dicarboxylate transporter DcuA.
- gnd. Site: TTTTTATAGTTCAA at -322 (score 3.7). Genes: gnd (KPN_02499): 6-phosphogluconate dehydrogenase, decarboxylating (EC 1.1.1.44).
- sodA. Site: TTGTTCTACATCAC at -146 (score 4.2). Genes: sodA (KPN_04217): Manganese superoxide dismutase (EC 1.15.1.1).
- soxS. Site: TTCTTTTCCATAAA at -95 (score 3.4). Genes: soxS (KPN_04462): AraC-family transcriptional regulator.
- ompW. Sites: TTGATTTCACTCAT at -247 (score 4.2); TTAATCTGGATCAA at -80 (score 4.1). Genes: ompW (KPN_01248): outer membrane protein W; colicin S4 receptor; putative transporter.
- yfiD. Sites: TTGATGTAAAACAA at -173 (score 5.1); TTGATTTATATCAA at -120 (score 5.5). Genes: yfiD (KPN_02902): Stress-induced alternate pyruvate formate-lyase subunit.
- ackA. Site: ATGATGTTAATCAT at -91 (score 4.1). Genes: ackA (KPN_02687): Acetate kinase (EC 2.7.2.1).
- fnr. Sites: TTGACCAATATCAA at -327 (score 4.6); ATGAGCTTGATCAG at -185 (score 3.5). Genes: fnr (KPN_01530): Fumarate and nitrate reduction regulatory protein.
- arcA. Site: TTGATATATGTCAA at -291 (score 5.1). Genes: arcA (KPN_04856): Aerobic respiration control protein arcA.

Biological process: Energy metabolism; Anaerobic metabolism
Effector: Oxygen
Regulator family: CRP
Regulator locus tag: KPN_01530
Regulog: Fnr - Enterobacteriales
